MNXR163220: UDP 2 acetamido 2 6 dideoxy D xylo 4 hexulose

Reaction: UDP 2 acetamido 2 6 dideoxy D xylo 4 hexulose + NADPH = UDP 2 acetamido 2 deoxy D quinovose + NADP(+)
Not balanced or not checked.
Compounds:
- UDP 2 acetamido 2 6 dideoxy D xylo 4 hexulose (MNXM1094416; biggM:ukquivo)
- NADPH (MNXM738702; chebi:57783), C21H26N7O17P3, charge -4, SMILES NC(=O)C1=CN([C@@H]2O[C@H](COP(=O)([O-])OP(=O)([O-])OC[C@H]3O[C@@H](N4C=NC5=C4N=CN=C5N)[C@H](OP(=O)([O-])[O-])[C@@H]3O)[C@@H](O)[C@H]2O)C=CC1
- UDP 2 acetamido 2 deoxy D quinovose (MNXM1094427; biggM:uquivo)
- NADP(+) (MNXM5; chebi:58349), C21H25N7O17P3, charge -3, SMILES NC(=O)C1=CC=C[N+]([C@@H]2O[C@H](COP(=O)([O-])OP(=O)([O-])OC[C@H]3O[C@@H](N4C=NC5=C4N=CN=C5N)[C@H](OP(=O)([O-])[O-])[C@@H]3O)[C@@H](O)[C@H]2O)=C1

The same reaction in each source database:
- BiGG UKQUIVORy (UDP 2 acetamido 2 6 dideoxy D xylo 4 hexulose): Nicotinamide adenine dinucleotide phosphate + UDP 2 acetamido 2 deoxy D quinovose = H+ + Nicotinamide adenine dinucleotide phosphate - reduced + UDP 2 acetamido 2 6 dideoxy D xylo 4 hexulose
